A lipid-related gene of Homo sapiens (LIPID MAPS Proteome Database).

EC Number: 3.1.1.-
Summary: The gene encodes a lipase that is highly expressed in granular keratinocytes in the epidermis, and plays a role in the differentiation of keratinocytes. Mutations in this gene are associated with lamellar ichthyosis type 4. [provided by RefSeq, Dec 2011]
Disease: Ichthyosis, congenital, autosomal recessive 8 (ARCI8) [MIM
Function: Plays a highly specific role in the last step of keratinocyte differentiation. May have an essential function in lipid metabolism of the most differentiated epidermal layers.
Similarity: Belongs to the AB hydrolase superfamily. Lipase family.
Subcellular Location: Secreted .
Tissue Specificity: Highly expressed in the epidermis in the granular keratinocytes. Also detected in other tissues, although at much lower levels, including lung and spleen.
GO function: hydrolase activity, acting on ester bonds (IEA)
GO process: lipid catabolic process (IEA)
GO component: extracellular region (IEA)
Domains: Alpha/Beta hydrolase fold; Alpha/beta hydrolase fold-1; Lipase, eukaryotic; Partial AB-hydrolase lipase domain

This is LIPN, lipase, family member N (Homo sapiens).